AZD7325
Type: synthetic organic

Targets:
- GABAA receptor α2 subunit [GABRA2] (allosteric modulator, positive; pKi 9.5; human)
- GABAA receptor α3 subunit [GABRA3] (allosteric modulator, positive; pKi 8.9; human)
- MT1 receptor [MTNR1A] (antagonist; pIC50 6.9; human)